Curated chemical-gene interactions, Comparative Toxicogenomics Database
Organism: Homo sapiens

The compound binds to protein:
- CD274 (PMID 39418845)

Interactions in context:
- the compound inhibits the reaction [nickel monoxide results in increased expression of ACTA2 protein] (PMID 36066426)
- the compound inhibits the reaction [nickel monoxide results in increased expression of and results in increased phosphorylation of JUN protein] (PMID 36066426)
- the compound inhibits the reaction [nickel monoxide results in increased expression of and results in increased phosphorylation of MAPK8 protein] (PMID 36066426)
- the compound inhibits the reaction [pregna-4,17-diene-3,16-dione results in decreased activity of NR1H4 protein] (PMID 25257666)

Effects on cell and tissue processes:
- the compound results in decreased cellular metabolic process, in Hep G2 Cells (PMID 39418845)

Compound: enzastaurin (MeSH C504878)
